Organism: Homo sapiens

Regulation collected from pathway and interaction resources:
1. CREB1 (Cyclic AMP-responsive element-binding protein 1) activates [this gene product] [SPIKE; PMID 20864035]
2. FOXP3 (Forkhead box protein P3) regulates transcription of [this gene product] [HTRIdb; PMID 20554955]

Intercellular roles and location: intracellular, transmembrane, transmembrane predicted

Target: LPCAT4
Identifier: Q643R3
Protein name: Lysophospholipid acyltransferase LPCAT4